Organism: Homo sapiens
Source: TRRUST v2
Content: regulatory links found by sentence-based text mining and checked by hand

Activated targets (1):
- HNF4A (hepatocyte nuclear factor 4 alpha): PMID 22068426

Repressed targets (5):
- CSNK1A1 (casein kinase 1 alpha 1): PMID 24407731
- FN1 (fibronectin 1): PMID 24407731
- MACC1 (MET transcriptional regulator MACC1): PMID 24407731
- NFAT5 (nuclear factor of activated T cells 5): PMID 24407731
- SERBP1 (SERPINE1 mRNA binding protein 1): PMID 24407731

Transcription factor: SOX17 (SRY-box transcription factor 17)
